TPTE2 (Homo sapiens): relations recorded in Comparative Toxicogenomics Database

TPTE2 is affected by aflatoxin B1 [PMID 22100608]; bisphenol A [PMID 28505145, 31601247]; hydralazine [PMID 17183730]; methotrexate [PMID 24449571]; nickel sulfate [PMID 22714537]; permethrin [PMID 37047231]; silicon dioxide [PMID 25895662]; tanespimycin [PMID 31370342]; valproic acid [PMID 17183730].